Receptor-mediated regulation of KATP channels
Ion channels in the central regulation of energy and glucose homeostasis. Jong-Woo Sohn. Front Neurosci. 2013;7:85. PMC3661948, Figure 2

Receptor-mediated regulation of KATP channels. MC4Rs, which are Gs protein-coupled receptors, activate KATP channels via the cAMP/PKA signaling pathways. On the other hand, leptin receptors (type 1 cytokine receptors) and insulin receptors (class 2 tyrosine kinase receptors) activate KATP channels via the PI3K signaling pathway.

Text mining of the figure suggests these Homo sapiens genes: INSR, LEPR, MC4R
